# Transferred to 3.4.24.55
EC 3.4.99.44
Class: Hydrolases > Acting on peptide bonds (peptidases) > Endopeptidases of unknown catalytic mechanism (sub-subclass is currently empty)

[Comment]
* Transferred entry: pitrilysin. Now EC 3.4.24.55, pitrilysin

[History]
* EC 3.4.99.44 created 1992, deleted 1993
